MNXR181440: alcohol dehydrogenase [NAD(P)+]

Reaction: eicosan-1-ol (MNXM32770) + NADP(+) (MNXM5) = NADPH (MNXM738702) + Palustradienal (MNXM7620)
Not balanced or not checked.
Compounds:
- eicosan-1-ol (MNXM32770; chebi:75627), C20H42O, charge 0, SMILES CCCCCCCCCCCCCCCCCCCCO
- NADP(+) (MNXM5; chebi:58349), C21H25N7O17P3, charge -3, SMILES NC(=O)C1=CC=C[N+]([C@@H]2O[C@H](COP(=O)([O-])OP(=O)([O-])OC[C@H]3O[C@@H](N4C=NC5=C4N=CN=C5N)[C@H](OP(=O)([O-])[O-])[C@@H]3O)[C@@H](O)[C@H]2O)=C1
- NADPH (MNXM738702; chebi:57783), C21H26N7O17P3, charge -4, SMILES NC(=O)C1=CN([C@@H]2O[C@H](COP(=O)([O-])OP(=O)([O-])OC[C@H]3O[C@@H](N4C=NC5=C4N=CN=C5N)[C@H](OP(=O)([O-])[O-])[C@@H]3O)[C@@H](O)[C@H]2O)C=CC1
- Palustradienal (MNXM7620; chebi:81595), C20H30O, charge 0, SMILES CC(C)C1=CC2=C(CC1)[C@@]1(C)CCC[C@@](C)(C=O)[C@@H]1CC2
EC numbers: 1.1.1.71 (alcohol dehydrogenase [NAD(P)(+)])

The same reaction in each source database:
- ModelSEED rxn36111 (alcohol dehydrogenase [NAD(P)+]; ALCOHOL-DEHYDROGENASE-NADP+-RXN.c.metaexp.CPD-7869_CPD-8716_NADP_NADPH; alcohol dehydrogenase [NAD(P)]; alcohol:NAD(P)+ oxidoreductase; aldehyde reductase (NADPH/NADH); retinal reductase): NADP + 1-eicosanol = NADPH + 11 H+ + Palustradienal
